Organism: Xanthomonas campestris pv. campestris (strain ATCC 33913 / DSM 3586 / NCPPB 528 / LMG 568 / P 25)

Member: FAD-dependent urate hydroxylase, gene hpyO (XCC0279), UniProt Q8PDQ6, EC 1.14.13.-, 1.14.13.113
  urate + NADH + O2 + H(+) = 5-hydroxyisourate + NAD(+) + H2O [RHEA:27329] PMID:23760935
  urate + NADPH + O2 + H(+) = 5-hydroxyisourate + NADP(+) + H2O [RHEA:51532] PMID:23760935
  Cofactors: FAD
  Evidence for the pathway: curator inference (PMID:23760935)

Pathway: urate degradation (purine metabolism) in Xanthomonas campestris pv. campestris (strain ATCC 33913 / DSM 3586 / NCPPB 528 / LMG 568 / P 25).
